ACOX1, acyl-CoA oxidase 1, palmitoyl (Homo sapiens)
===================================================

Lipid-related gene in the LIPID MAPS Proteome Database (LMP002411). Gene ID 51. UniProt Q15067.

Synonyms: ACOX; PALMCOX; SCOX
Map Location: 17q25.1
EC Number: 1.3.3.6
Summary: The protein encoded by this gene is the first enzyme of the fatty acid beta-oxidation pathway, which catalyzes the desaturation of acyl-CoAs to 2-trans-enoyl-CoAs. It donates electrons directly to molecular oxygen, thereby producing hydrogen peroxide. Defects in this gene result in pseudoneonatal adrenoleukodystrophy, a disease that is characterized by accumulation of very long chain fatty acids. Alternatively spliced transcript variants encoding different isoforms have been identified. [provided by RefSeq, Jul 2008]
Biophysicochemical Properties: Kinetic parameters: KM=73 uM for palmitoyl-CoA (isoform 1) ; KM=90 uM for palmitoyl-CoA (isoform 2) ; pH dependence: Optimum pH is 8.5 for isoform 1 and 7.5-8.5 for isoform 2. ; Temperature dependence: Optimum temperature for isoform 1 at pH 7.5 is 40 degrees Celsius with no activity at 50 degrees Celsius. Optimum temperature for isoform 2 at pH 7.5 is 47.5 degrees Celsius with 57% activity retained at 50 degrees Celsius. ;
Catalytic Activity: Acyl-CoA + O(2) = trans-2,3-dehydroacyl-CoA + H(2)O(2).
Cofactor: Name=FAD; Xref=ChEBI
Disease: Adrenoleukodystrophy, pseudoneonatal (Pseudo-NALD) [MIM
Function: Catalyzes the desaturation of acyl-CoAs to 2-trans- enoyl-CoAs. Isoform 1 shows highest activity against medium-chain fatty acyl-CoAs and activity decreases with increasing chain length. Isoform 2 is active against a much broader range of substrates and shows activity towards very long-chain acyl-CoAs. Isoform 2 is twice as active as isoform 1 against 16-hydroxy- palmitoyl-CoA and is 25% more active against 1,16-hexadecanodioyl- CoA.
Pathway: Lipid metabolism; peroxisomal fatty acid beta-oxidation.
Similarity: Belongs to the acyl-CoA oxidase family.
Subcellular Location: Peroxisome.
Tissue Specificity: Widely expressed with highest levels of isoform 1 and isoform 2 detected in testis. Isoform 1 is expressed at higher levels than isoform 2 in liver and kidney while isoform 2 levels are higher in brain, lung, muscle, white adipose tissue and testis. Levels are almost equal in heart.
KEGG pathways: PPAR signaling pathway; Peroxisome; cAMP signaling pathway
Reactome pathways: alpha-linolenic acid (ALA) metabolism
GO function: FAD binding (IDA); PDZ domain binding (IDA); acyl-CoA dehydrogenase activity (IEA); acyl-CoA oxidase activity (IDA); fatty acid binding (IEA); flavin adenine dinucleotide binding (IEA); palmitoyl-CoA oxidase activity (IDA); protein N-terminus binding (IPI); receptor binding (IPI)
GO process: alpha-linolenic acid metabolic process (TAS); cellular lipid metabolic process (TAS); fatty acid beta-oxidation using acyl-CoA oxidase (IMP); fatty acid oxidation (IGI); generation of precursor metabolites and energy (IMP); lipid homeostasis (IDA); lipid metabolic process (IDA); peroxisome fission (IGI); positive regulation of cholesterol homeostasis (IGI); prostaglandin metabolic process (IMP); small molecule metabolic process (TAS); spermatogenesis (IEA); unsaturated fatty acid metabolic process (TAS); very long-chain fatty acid metabolic process (IMP)
GO component: membrane (IDA); mitochondrion (IEA); peroxisomal matrix (TAS); peroxisomal membrane (IEA); peroxisome (IDA)
Domains: Acyl-CoA dehydrogenase/oxidase C-terminal; Acyl-CoA dehydrogenase/oxidase, N-terminal; Acyl-CoA dehydrogenase/oxidase, N-terminal and middle domain; Acyl-CoA oxidase; Acyl-CoA oxidase, C-terminal; Acyl-CoA oxidase/dehydrogenase, central domain; Acyl-coenzyme A oxidase, N-terminal